Organism: Homo sapiens
Source: DisGeNet, disease

Members (5):
- CFTR, CTRC, PRSS1, PRSS2, SPINK1

Category: Autosomal Dominant Hereditary Pancreatitis